# pub2

Organism: Schizosaccharomyces pombe
Source: Gene Ontology annotations (PomBase)

Targets (1):
- nbr1 (SPBP35G2.11c), protein Nbr1: target of ubiquitin protein ligase activity, mutant phenotype, during or as part of cytoplasm to vacuole targeting by the NVT pathway, PMID 26365378

Regulator gene: SPAC1805.15c, HECT-type ubiquitin-protein ligase E3 Pub2
